ModelSEED biochemistry: compounds

Contignasterol (cpd21141): formula C29H48O7, charge 0, mass 508.0; SMILES CC(C)[C@H]1CC(O)O[C@@H]([C@@H](C)[C@H]2CC(=O)[C@@H]3[C@@H]4[C@@H](O)[C@H](O)[C@H]5[C@@H](O)[C@H](O)CC[C@]5(C)[C@H]4CC[C@]23C)C1; InChIKey IRHVLQMEQPABHG-GHFTVTFTSA-N; KEGG C19902
Lasonolide A (cpd21142): formula C41H60O9, charge 0, mass 696.0; SMILES C=C(CCC(C)C)COC(=O)[C@@H](O)C/C=C\C[C@H]1O[C@H]2/C=C/C/C=C\C(C)=C\[C@@H]3O[C@H](C/C=C/C=C\C(=O)O[C@@H](C2)[C@]1(C)CO)C[C@@H](O)[C@@H]3C; InChIKey XYYABYHBQHRGAT-QMGAAPKKSA-N; KEGG C19903
Latrunculin B (cpd21143): formula C20H29NO5S, charge 0, mass 395.0; SMILES C/C1=C/C(=O)O[C@@H]2C[C@@H](CC[C@H](C)/C=C\CC1)O[C@@](O)([C@@H]1CSC(=O)N1)C2; InChIKey NSHPHXHGRHSMIK-JRIKCGFMSA-N; KEGG C19904
DMXB-A (cpd21144): formula C19H20N2O2, charge 0, mass 308.0; SMILES COc1ccc(/C=C2\CCCN=C2c2cccnc2)c(OC)c1; InChIKey RPYWXZCFYPVCNQ-RVDMUPIBSA-N; synonyms 2,4-Dimethoxybenzylidene anabaseine; GTS-21; KEGG C19905
omega-Conotoxin (cpd21145): KEGG C19906
(+)-beta-Chamigrene (cpd21147): formula C15H24, charge 0, mass 204.0; SMILES C=C1CCCC(C)(C)[C@]12CC=C(C)CC2; InChIKey WLNGPDPILFYWKF-HNNXBMFYSA-N; synonyms (6S)-3,7,7-trimethyl-11-methylidenespiro[5.5]undec-2-ene; (S)-beta-chamigrene; KEGG C19908; MetaCyc CPD-8241; ChEBI 61746; reaction: Farnesyldiphosphate => PPi + (+)-beta-Chamigrene (rxn24915)
N-Arachidonoyl-phosphatidylethanolamine (cpd21151): formula C25H41NO7PR2, charge -1; SMILES *OCC(COP(=O)([O-])OCCNC(=O)CCC/C=C\C/C=C\C/C=C\C/C=C\CCCCC)O*; KEGG C19912
Phospho-anandamide (cpd21152): formula C22H36NO5P, charge -2, mass 427.0; SMILES CCCCC/C=C\C/C=C\C/C=C\C/C=C\CCCC(=O)NCCOP(=O)([O-])[O-]; InChIKey PZPHIQQEQWCEGG-DOFZRALJSA-L; synonyms N-(5Z,8Z,11Z,14Z-eicosatetraenoyl)-ethanolamine phosphate; KEGG C19913; ChEBI 131894; reaction: H2O + Phospho-anandamide => Phosphate + Anandamide (rxn54114)
Myriocin (cpd21153): formula C21H39NO6, charge 0, mass 401.0; SMILES CCCCCCC(=O)CCCCCC/C=C/C[C@@H](O)[C@H](O)C([NH3+])(CO)C(=O)[O-]; InChIKey ZZIKIHCNFWXKDY-GNTQXERDSA-N; synonyms ISP-1; Thermozymocidin; KEGG C19914
Pyrazinoic acid (cpd21154): formula C5H3N2O2, charge -1, mass 124.0; SMILES O=C([O-])c1cnccn1; InChIKey NIPZZXUFJPQHNH-UHFFFAOYSA-M; synonyms 2-Pyrazinecarboxylic acid; 2-pyrazinecarboxylate; pyrazine-2-carboxylate; pyrazinecarboxylic acid; pyrazinemonocarboxylic acid; pyrazinoate; KEGG C19915; MetaCyc PYRAZINOIC-ACID; ChEBI 71266; reaction: H2O + Pyrazinamide => NH3 + Pyrazinoic acid (rxn20640)
Halomon (cpd21155): formula C10H15Br2Cl3, charge 0, mass 400.0; SMILES C=C(Cl)C(Cl)(CBr)CC[C@@H](Br)C(C)(C)Cl; InChIKey OVLCIYBVQSJPKK-PSASIEDQSA-N; synonyms 6-Bromo-3-(bromomethyl)-7-methyl-2,3,7-trichloro-1-octene; KEGG C19916
Pateamine (cpd21156): formula C31H47N3O4S, charge 2, mass 555.0; SMILES CC(/C=C/C(C)=C/[C@@H]1Cc2nc(cs2)[C@@H](C)C[C@@H]([NH3+])CC(=O)O[C@@H](C)C/C(C)=C/C=C\C(=O)O1)=C\C[NH+](C)C; InChIKey DSPNTLCJTJBXTD-IRNRRZNASA-P; synonyms Pateamine A; KEGG C19917
Parkeol (cpd21157): formula C30H50O, charge 0, mass 426.0; SMILES CC(C)=CCC[C@@H](C)[C@H]1CC[C@@]2(C)[C@@H]3CC[C@H]4C(C)(C)[C@@H](O)CC[C@]4(C)C3=CC[C@]12C; InChIKey MLVSYGCURCOSKP-FXCPCPCLSA-N; synonyms 4,4,14alpha-trimethyl-5alpha-cholesta-9(11),24-dien-3beta-ol; 5alpha-lanosta-9(11),24-dien-3beta-ol; Delta(9(11),24)-lanostadien-3beta-ol; Lanost-9(11)-en-3beta-ol; lanosta-9(11),24-dien-3beta-ol; KEGG C19918; MetaCyc CPD-13879; ChEBI 63460; reaction: Squalene 2,3-oxide => Parkeol (rxn16745)
Safranin (cpd21158): formula C20H19ClN4, charge 0; SMILES Cc1cc2nc3cc(C)c(N)cc3[n+](-c3ccccc3)c2cc1N.[Cl-]; InChIKey OARRHUQTFTUEOS-UHFFFAOYSA-N; synonyms C.I. Basic Red 2; KEGG C19919
Cytochrome c-554 (cpd21161): KEGG C19922
Cytochrome P-460 (cpd21162): KEGG C19923
Membrane-associated cytochrome c-552 (cpd21163): synonyms associated cytochrome c-552; KEGG C19924
Cytochrome c-550 (cpd21164): KEGG C19925
Pseudoazurin (cpd21165): KEGG C19926
Cytochrome b (cpd21166): KEGG C19927
MGD (cpd21167): formula C20H22MoN10O15P2S2, charge -2, mass 738.0; SMILES Nc1nc2c(c(=O)[nH]1)N[C@H]1C3=C([S][Mo](=[O])(=[O])[S]3)[C@@H](COP(=O)([O-])OP(=O)([O-])OC[C@H]3O[C@@H](n4cnc5c(=O)[nH]c(N)nc54)[C@H](O)[C@@H]3O)O[C@H]1N2; InChIKey RQPREYSMTBNTJA-JNXJJIQFSA-J; synonyms MPT-GMP; Mo-molybdopterin guanine dinucleotide; MoO2(OH)Dtpp-mGDP; MoO2-molybdopterin guanine dinucleotide(2-); guanylyl molybdenum cofactor; {5'-O-[{[{[(5aR,8R,9aR)-2-amino-4-oxo-6,7-di(sulfanyl-kappaS)-3,5,5a,8,9a,10-hexahydro-4H-pyrano[3,2-g]pteridin-8-yl]methoxy}(hydroxy)phosphoryl]oxy}(hydroxy)phosphoryl]guanosinato(4-)}(dioxo)molybdate(2-); MetaCyc CPD-582; ChEBI 71310; reaction: GTP + H+ + Molybdoenzyme molybdenum cofactor <=> PPi + MGD (rxn26021)
tert-Butylbicyclophosphorothionate (cpd21169): formula C8H15O3PS, charge 0, mass 222.0; SMILES CC(C)(C)C12COP(=S)(OC1)OC2; InChIKey VTBHBNXGFPTBJL-UHFFFAOYSA-N; synonyms TBPS; tert-Butylbicyclophosphorothioic acid; KEGG C19930
Raucaffrinoline (cpd21170): formula C21H24N2O3, charge 0, mass 352.0; SMILES CC(=O)O[C@@H]1C2[C@H]3C[C@H]4C5=Nc6ccccc6[C@]51C[C@@H]2N4[C@@H](C)[C@@H]3CO; InChIKey XIMPCXFLDSKALH-FXRWJBKJSA-N; synonyms (17R,20alpha,21beta)-1,2-didehydro-1-demethyl-19-hydroxy-21-methyl-18-norajmalan-17-yl acetate; (6S,8S,9R,10S,11aS,12aR)-9-(hydroxymethyl)-8-methyl-8,9,10,11,11a,12-hexahydro-6H-6,10:11,12a-dimethanoindolo[3,2-b]quinolizin-13-yl acetate; KEGG C19931; MetaCyc CPDMETA-13652; ChEBI 63167; reaction: NADP + Raucaffrinoline <=> NADPH + H+ + Perakine (rxn16647)
Prosolanapyrone II (cpd21172): formula C18H24O4, charge 0, mass 304.0; SMILES C/C=C/C=C/CCCC/C=C/c1cc(OC)c(CO)c(=O)o1; InChIKey FAKIZFXTXMMNRM-JHHIBIJLSA-N; synonyms 3-(hydroxymethyl)-4-methoxy-6-[(1E,7E,9E)-undeca-1,7,9-trien-1-yl]-2H-pyran-2-one; KEGG C19933; MetaCyc CPD-13654; ChEBI 38238; reaction: O2 + Prosolanapyrone II => H2O2 + Prosolanapyrone III (rxn16648)
(9R,10E,12Z,15Z)-9-Hydroperoxyoctadeca-10,12,15-trienoate (cpd21175): formula C18H29O4, charge -1, mass 310.0; SMILES CC/C=C\C/C=C\C=C\[C@@H](CCCCCCCC(=O)[O-])OO; InChIKey RWKJTIHNYSIIHW-RWUWUJKWSA-M; synonyms (10E,12Z,15Z)-(9R)-9-hydroperoxyoctadeca-10,12,15-trienoate; (9R,10E,12Z,15Z)-9-hydroperoxy-10,12,15-octadecatrienoate; (9R,10E,12Z,15Z)-9-hydroperoxyoctadeca-10,12,15-trienoic acid anion; 9(R)-HPOTE; 9(R)-HpOTre; 9(R)-HPOT(1-); 9(R)-HpOTrE(1-); KEGG C19936; MetaCyc CPD-13767; ChEBI 63241; reaction: O2 + Linolenate => (9R,10E,12Z,15Z)-9-Hydroperoxyoctadeca-10,12,15-trienoate (rxn16651)
(8E,10R,12Z)-10-Hydroperoxy-8,12-octadecadienoate (cpd21176): formula C18H31O4, charge -1, mass 312.0; SMILES CCCCC/C=C\C[C@H](/C=C/CCCCCCC(=O)[O-])OO; InChIKey YONQBPOWOZLKHS-HLGVZOAESA-M; synonyms (10R)-HPODE; (8E,10R,12Z)-10-hydroperoxyoctadeca-8,12-dienoate; 10R-HPODE; KEGG C19937; MetaCyc CPD-13769; ChEBI 63324; reaction: O2 + Linoleate => (8E,10R,12Z)-10-Hydroperoxy-8,12-octadecadienoate (rxn16652)
Ferredoxin N (cpd21179): synonyms FdN; KEGG C19940
FdI (cpd21180): synonyms Ferredoxin I; KEGG C19941
Acromelic acid A (cpd21188): formula C13H12N2O7, charge -2, mass 310.0; SMILES O=C([O-])C[C@@H]1[C@@H](C(=O)[O-])[NH2+]C[C@@H]1c1ccc(C(=O)[O-])[nH]c1=O; InChIKey CWXNEBSQRIECMV-PJKMHFRUSA-L; KEGG C19949
Samandarine (cpd21189): formula C19H31NO2, charge 0, mass 305.0; SMILES C[C@]12CC[C@H]3[C@@H](CC[C@@H]4C[C@H]5NC[C@H](O5)[C@@]43C)[C@@H]1C[C@H](O)C2; InChIKey HJCSQOSWSRPBOU-XTXNWKRWSA-N; KEGG C19950
Samandarone (cpd21190): formula C19H29NO2, charge 0, mass 303.0; SMILES C[C@]12CC[C@H]3[C@@H](CC[C@@H]4C[C@H]5NC[C@H](O5)[C@@]43C)[C@@H]1CC(=O)C2; InChIKey XWTQFFNBWQHSFL-ZZOJTZHCSA-N; KEGG C19951
HT-2 Toxin (cpd21191): formula C22H32O8, charge 0, mass 424.0; SMILES CC(=O)OC[C@]12C[C@H](OC(=O)CC(C)C)C(C)=C[C@H]1O[C@@H]1[C@H](O)[C@@H](O)[C@]2(C)[C@@]12CO2; InChIKey PNKLMTPXERFKEN-ZIOSACBISA-N; KEGG C19952
Cytochalasin A (cpd21192): formula C29H35NO5, charge 0, mass 477.0; SMILES C=C1[C@@H](C)[C@H]2[C@H](Cc3ccccc3)NC(=O)[C@@]23OC(=O)/C=C/C(=O)CCC[C@@H](C)C/C=C/[C@H]3[C@@H]1O; InChIKey ZMAODHOXRBLOQO-TZVKRXPSSA-N; synonyms (7S,13E,16R,21E)-7-Hydroxy-16-methyl-10-phenyl-24-oxa[14]cytochalasa-6(12),13,21-triene-1,20,23-trione; KEGG C19953
Cytochalasin B (cpd21193): formula C29H37NO5, charge 0, mass 479.0; SMILES C=C1[C@@H](C)[C@H]2[C@H](Cc3ccccc3)NC(=O)[C@@]23OC(=O)/C=C/[C@H](O)CCC[C@@H](C)C/C=C/[C@H]3[C@@H]1O; InChIKey GBOGMAARMMDZGR-TYHYBEHESA-N; synonyms phomin; KEGG C19954; MetaCyc CPD-20745
Phomopsin A (cpd21194): formula C36H44ClN6O12, charge -1, mass 788.0; SMILES C=C(C)[C@@H]1NC(=O)[C@@H]([NH2+]C)[C@@H](O)c2cc(Cl)c(O)c(c2)O[C@](C)(CC)[C@@H](C(=O)N2CC=C[C@H]2C(=O)N/C(C(=O)N/C(=C/C(=O)[O-])C(=O)[O-])=C(\C)CC)NC1=O; InChIKey FAFRRYBYQKPKSY-AJSRVUJESA-M; KEGG C19955
Neoilludin A (cpd21195): formula C15H22O6, charge 0, mass 298.0; SMILES C[C@]1(CO)[C@H](O)C2=C(C(=O)[C@](C)(O)C3(CC3)[C@@]2(C)O)[C@@H]1O; InChIKey ICXBWQYPMZJOAM-OMRNGCIESA-N; KEGG C19956
Fasciculol E (cpd21196): formula C39H65NO11, charge 0, mass 723.0; SMILES COC(=O)CNC(=O)CC(C)(O)CC(=O)O[C@H]1[C@H](O)C[C@]2(C)C3=C(CCC2C1(C)C)[C@]1(C)CC[C@H](C(CO)CC[C@@H](O)C(C)(C)O)[C@@]1(C)[C@@H](O)C3; InChIKey XCIUFBDNARZOSJ-HNHLWXLESA-N; KEGG C19957
Fasciculol F (cpd21197): formula C39H65NO11, charge 0, mass 723.0; SMILES COC(=O)CNC(=O)CC(C)(O)CC(=O)O[C@@H]1C[C@]2(C)C3=C(CCC2C(C)(C)[C@H]1O)[C@]1(C)CC[C@H](C(CO)CC[C@@H](O)C(C)(C)O)[C@@]1(C)[C@@H](O)C3; InChIKey YKNPFZYHSXIFMX-HNHLWXLESA-N; KEGG C19958
Orellanine (cpd21198): formula C10H7N2O6, charge -1, mass 252.0; SMILES O=C1C(O)C=C=[N+]([O-])C1c1c([O-])c(=O)ccn1O; InChIKey XHTIGAQQIZUNPL-UHFFFAOYSA-M; KEGG C19959
Tuberculosinol (cpd21202): formula C20H34O, charge 0, mass 290.0; SMILES C/C(=C\CO)CC[C@@]1(C)[C@@H]2CCCC(C)(C)C2=CC[C@@H]1C; InChIKey VHFDWNJLUATPID-AHKHSGQUSA-N; synonyms (2E)-3-methyl-5-[(1R,2S,8aS)-1,2,5,5-tetramethyl-1,2,3,5,6,7,8,8a-octahydronaphthalen-1-yl]pent-2-en-1-ol; halima-5(6),13-dien-15-ol; halima-5,6-dien-15-ol; KEGG C19963; MetaCyc CPD-10117; ChEBI 50387; reaction: H2O + Halima-5(6),13-dien-15-yl diphosphate => PPi + Tuberculosinol (rxn16669)
(13S)-Isotuberculosinol (cpd21203): formula C20H34O, charge 0, mass 290.0; SMILES C=CC(C)(O)CC[C@@]1(C)[C@@H]2CCCC(C)(C)C2=CC[C@@H]1C; InChIKey TXBORCBWDUAHAC-JQERWDHBSA-N; synonyms (13S)-edaxadiene; (13S)-nosyberkol; (3S)-3-methyl-5-[(1R,2S,8aS)-1,2,5,5-tetramethyl-1,2,3,5,6,7,8,8a-octahydronaphthalen-1-yl]pent-1-en-3-ol; nosyberkol; KEGG C19964; MetaCyc CPD-13850; ChEBI 63180; reaction: H2O + Halima-5(6),13-dien-15-yl diphosphate => PPi + (13S)-Isotuberculosinol (rxn16670)
(+)-Caryolan-1-ol (cpd21213): formula C15H26O, charge 0, mass 222.0; SMILES CC1(C)C[C@@H]2[C@@H]1CC[C@@]1(C)CCC[C@]2(O)C1; InChIKey FUQAYSQLAOJBBC-MXYBEHONSA-N; synonyms (+)-beta-caryophyllene alcohol; (1S,2R,5S,8R)-4,4,8-trimethyltricyclo[6.3.1.0(2,5)]dodecan-1-ol; (1S,2R,5S,8R)-4,4,8-trimethyltricyclo[6.3.1.02,5]dodecan-1-ol; KEGG C19974; MetaCyc CPD-13786; ChEBI 63196; reaction: H2O + (+)-beta-Caryophyllene <=> (+)-Caryolan-1-ol (rxn16676)
Valinopine (cpd21215): formula C10H15NO6, charge -2, mass 247.0; SMILES CC(C)[C@H]([NH2+][C@H](CCC(=O)[O-])C(=O)[O-])C(=O)[O-]; InChIKey OEZFTGUQNATVAL-SVRRBLITSA-L; KEGG C19976
Clitidine (cpd21216): formula C11H14N2O6, charge 0, mass 270.0; SMILES [NH2+]=c1ccn([C@@H]2O[C@H](CO)[C@@H](O)[C@H]2O)cc1C(=O)[O-]; InChIKey FYEBWHCXONMZDU-ZYUZMQFOSA-N; synonyms Chrytidine; KEGG C19977
Sclerocitrin (cpd21217): formula C36H18O17, charge -4, mass 726.0; SMILES O=C1O/C(=C(/C(=O)[O-])c2ccc(O)cc2)C([O-])=C1C1=CC(=O)[C@]2(O)[C@H]1[C@H]1C(=O)O[C@H]3CC(=O)[C@@H]2[C@]31C1=C([O-])/C(=C(\C(=O)[O-])c2ccc(O)cc2)OC1=O; InChIKey SVYYSNVOFSSGHF-VYMFFPAYSA-J; KEGG C19978
Ustalic acid (cpd21218): formula C19H12O6, charge -2, mass 338.0; SMILES O=C([O-])/C(=C1\OCO\C1=C(/C(=O)[O-])c1ccccc1)c1ccccc1; InChIKey KEGGPAWMZOAQMC-RYOQUFEFSA-L; KEGG C19979
Domesticine (cpd21219): formula C19H19NO4, charge 0, mass 325.0; SMILES COc1cc2c3c(c1O)-c1cc4c(cc1C[C@@H]3N(C)CC2)OCO4; InChIKey ZMNSHBTYBQNBPV-ZDUSSCGKSA-N; KEGG C19980